Oligopeptide transport ATP-binding protein oppD (oppD, b1246, UniProt P76027)

Organism: Escherichia coli K-12 MG1655
EC: 7.4.2.6
Location: Cell inner membrane; Peripheral membrane protein
General function: Involved in nucleotide binding
Specific function: Part of the binding-protein-dependent transport system for oligopeptides. Probably responsible for energy coupling to the transport system

Metabolites:
Adenosine triphosphate; ADP; Hydrogen ion; L-alanine-D-glutamate-meso-2,6-diaminoheptanedioate; L-Alanine-D-glutamate-meso-2,6-diaminoheptanedioate-D-alanine; Phosphate; Water

Gene Ontology:
Function: adenyl nucleotide binding; adenyl ribonucleotide binding; ATP binding; ATPase activity; binding; catalytic activity; hydrolase activity; hydrolase activity, acting on acid anhydrides; hydrolase activity, acting on acid anhydrides, in phosphorus-containing anhydrides; nucleoside binding; nucleoside-triphosphatase activity; nucleotide binding; peptide transporter activity; purine nucleoside binding; pyrophosphatase activity; substrate-specific transporter activity; transporter activity
Process: establishment of localization; peptide transport; transport

References:
PMID 9097039, PMID 9278503, PMID 16738553, PMID 16397293